EC 2.3.1.150: salutaridinol 7-O-acetyltransferase

Class: Transferases (EC 2.-.-.-) > Acyltransferases (EC 2.3.-.-) > Transferring groups other than amino-acyl groups (EC 2.3.1.-)
Reaction catalysed:
- (7S)-salutaridinol + acetyl-CoA = (7S)-O-acetylsalutaridinol + CoA
Rhea reactions: (7S)-salutaridinol + acetyl-CoA = (7S)-O-acetylsalutaridinol + CoA (RHEA:22856)
Comments:
- At higher pH values the product, 7-O-acetylsalutaridinol, spontaneously closes the 4->5 oxide bridge by allylic elimination to form the morphine precursor thebaine.
- From the opium poppy plant, Papaver somniferum.
Pathways recorded on its proteins:
- Alkaloid biosynthesis; morphine biosynthesis (1)

Swiss-Prot proteins (1 in 1 organisms):
- Papaver somniferum (Opium poppy): SALAT (Q94FT4)
